Reaction: ubiquinol-2 (MNXM13204) + fumarate (MNXM737340) = succinate (MNXM25) + ubiquinone-2 (MNXM723089)
Mass and charge balanced.
Compounds:
- ubiquinol-2 (MNXM13204; chebi:167578), C19H28O4, charge 0, SMILES COC1=C(O)C(C)=C(C/C=C(\C)CCC=C(C)C)C(O)=C1OC
- fumarate (MNXM737340; chebi:29806), C4H2O4, charge -2, SMILES O=C([O-])/C=C/C(=O)[O-]
- succinate (MNXM25; chebi:30031), C4H4O4, charge -2, SMILES O=C([O-])CCC(=O)[O-]
- ubiquinone-2 (MNXM723089; chebi:46372), C19H26O4, charge 0, SMILES COC1=C(OC)C(=O)C(C/C=C(\C)CCC=C(C)C)=C(C)C1=O

The same reaction in each source database:
- SABIO-RK: Succinate + Ubiquinone-2 = Fumarate + Ubiquinol
- SABIO-RK: Succinate + Ubiquinone = Fumarate + Ubiquinol
- ModelSEED: Succinate + Q = Fumarate + QH2

Names: Succinate:ubiquinone oxidoreductase; R02164; Complex_II; succinate dehydrogenase
EC numbers: 1.3.5.1 (succinate dehydrogenase)
Source identifiers: SABIO-RK 11395, SABIO-RK 258, ModelSEED rxn06109, ModelSEED rxn30643
MetaNetX MNXR144342
